Reaction: NADH + 1-Fluoro-3-hydroxyacetonephosphate = L-1-Fluorodeoxyglycerol 3-phosphate + NAD(+)
Not balanced or not checked.

The same reaction in each source database:
- SABIO-RK: NAD+ + L-1-Fluorodeoxyglycerol 3-phosphate = NADH + H+ + 1-Fluoro-3-hydroxyacetonephosphate

Names: glycerol-3-phosphate dehydrogenase (NAD(+))
EC numbers: 1.1.1.8 (glycerol-3-phosphate dehydrogenase (NAD(+)))
Source identifiers: SABIO-RK 10463
MetaNetX MNXR129740
